Fdps (MGI:MGI:104888)
GO-CAM causal activity model. Organism: Mus musculus.

Other statements:
- Fdps (located in mitochondrion) [PMID 18614015]